Guanine degradation in Mus musculus (Mouse)

Class: Purine metabolism

Sub-pathway: xanthine from guanine
Step 1 of 1: Guanine deaminase, gene Gda, UniProt Q9R111, EC 3.5.4.3
  guanine + H2O + H(+) => xanthine + NH4(+) [RHEA:14665] PMID:10075721
  Cofactors: Zn(2+)
  Function: Catalyzes the hydrolytic deamination of guanine, producing xanthine and ammonia.
  Evidence for the pathway: experimental (PMID:10075721)
